Curated chemical-gene interactions, Comparative Toxicogenomics Database
Organism: Oryctolagus cuniculus

The compound results in decreased activity of protein:
- PTGS2 (PMID 10484518)

The compound results in increased expression of protein:
- PTGS2 (PMID 10484518)

Interactions in context:
- [the compound results in decreased activity of PTGS2 protein] which results in decreased chemical synthesis of Dinoprostone (PMID 10484518)

Compound: 4-(5-(4-chlorophenyl)-3-(trifluoromethyl)-1H-pyrazol-1-yl)benzenesulfonamide (MeSH C119130)
